Regulator: SBF1
Type: protein
Organism: Homo sapiens
Identifier: O95248
Protein name: Myotubularin-related protein 5

Targets:
- SBF1 up-regulates Myelination (phenotype) (indirect). PMID 20937701
- SBF1 up-regulates the activity of MTMR2 by binding. PMID 12668758